# hsa-miR-887-3p
Organism: Homo sapiens
Identifier: MIMAT0004951

Regulation collected from pathway and interaction resources:
1. MYCN (N-myc proto-oncogene protein) induces transcription of hsa-miR-887-3p [TransmiR; PMID 27167114]